# CNDP2
Organism: Homo sapiens
Identifier: Q96KP4
Protein name: Cytosolic non-specific dipeptidase

Regulation collected from pathway and interaction resources:
1. AR (Androgen receptor) regulates transcription of CNDP2 [HTRIdb; PMID 20610535]
2. Binding partners, no direction known: NDRG1 [HPRD, SPIKE; PMID 17220478, 17145710]

Intercellular roles and location: intracellular, receptor